malonyl-[ACP] + an acyl-CoA + H(+) = a 3-oxoacyl-[ACP] + CO2 + CoA
Rhea reaction RHEA:44448

Left side:
- malonyl-[ACP]: GENERIC:9623; reactive part O-(S-malonylpantetheine-4'-phosphoryl)-L-serine residue (CHEBI:78449)
- an acyl-CoA [acyl-CoA(4−)]: CHEBI:58342; formula C22H31N7O17P3SR, charge -4; SMILES [1*]C(=O)SCCNC(=O)CCNC(=O)[C@H](O)C(C)(C)COP(=O)([O-])OP(=O)([O-])OC[C@H]1O[C@@H](n2cnc3c(N)ncnc32)[C@H](O)[C@@H]1OP(=O)([O-])[O-]
- H(+) [hydron]: CHEBI:15378; formula H, charge 1; SMILES [H+]
Right side:
- a 3-oxoacyl-[ACP]: GENERIC:9916; reactive part O-(S-3-oxoacylpantetheine-4'-phosphoryl)-L-serine residue (CHEBI:78776)
- CO2 [carbon dioxide]: CHEBI:16526; formula CO2, charge 0; SMILES O=C=O
- CoA [coenzyme A(4−)]: CHEBI:57287; formula C21H32N7O16P3S, charge -4; SMILES CC(C)(COP(=O)([O-])OP(=O)([O-])OC[C@H]1O[C@@H](n2cnc3c(N)ncnc32)[C@H](O)[C@@H]1OP(=O)([O-])[O-])[C@@H](O)C(=O)NCCC(=O)NCCS
Reaction SMILES (left to right): *N[C@@H](COP(=O)([O-])OCC(C)(C)[C@@H](O)C(=O)NCCC(=O)NCCSC(=O)CC(=O)[O-])C(*)=O.[1*]C(=O)SCCNC(=O)CCNC(=O)[C@H](O)C(C)(C)COP(=O)([O-])OP(=O)([O-])OC[C@H]1O[C@@H](N2C=NC3=C2N=CN=C3N)[C@H](O)[C@@H]1OP(=O)([O-])[O-].[H+]>>*N[C@@H](COP(=O)([O-])OCC(C)(C)[C@@H](O)C(=O)NCCC(=O)NCCSC(=O)CC(*)=O)C(*)=O.O=C=O.CC(C)(COP(=O)([O-])OP(=O)([O-])OC[C@H]1O[C@@H](N2C=NC3=C2N=CN=C3N)[C@H](O)[C@@H]1OP(=O)([O-])[O-])[C@@H](O)C(=O)NCCC(=O)NCCS
Status: approved, chemically balanced.
General form of 1 reaction(s):
- glutaryl-CoA + malonyl-[ACP] + H(+) = 3-oxo-6-carboxyhexanoyl-[ACP] + CO2 + CoA (RHEA:67904)

Enzymes curated in Swiss-Prot (4 proteins, 4 organisms):
- Agrobacterium fabrum (strain C58 / ATCC 33970) (Agrobacterium tumefaciens (strain C58)): bioZ, 3-oxopimeloyl-[acyl-carrier-protein] synthase (Q7CTU0; experimental; PMID:33154364, PMID:33824341)
- Brucella abortus (strain 2308): bioZ, 3-oxopimeloyl-[acyl-carrier-protein] synthase (Q2YKB4; experimental; PMID:33154364)
- Rhodothermus marinus (strain ATCC 43812 / DSM 4252 / R-10) (Rhodothermus obamensis): bioZ, 3-oxopimeloyl-[acyl-carrier-protein] synthase (D0MCQ4; experimental; PMID:33154364)
- Rhizobium loti (Mesorhizobium loti): bioZ, 3-oxopimeloyl-[acyl-carrier-protein] synthase (Q9EYU2; by similarity)
